Equation: 5,10-dihydrophenazine 1-carboxylate + dimethylallyl diphosphate = 5,10-dihydro-9-dimethylallylphenazine 1-carboxylate + diphosphate
Left side:
- 5,10-dihydrophenazine 1-carboxylate [5,10-dihydrophenazine-1-carboxylate]: CHEBI:78312; formula C13H9N2O2, charge -1; SMILES O=C([O-])c1cccc2c1Nc1ccccc1N2
- dimethylallyl diphosphate [prenyl diphosphate(3−)]: CHEBI:57623; formula C5H9O7P2, charge -3; SMILES CC(C)=CCOP(=O)([O-])OP(=O)([O-])[O-]
Right side:
- 5,10-dihydro-9-dimethylallylphenazine 1-carboxylate: CHEBI:78313; formula C18H17N2O2, charge -1; SMILES CC(C)=CCc1cccc2c1Nc1c(cccc1C(=O)[O-])N2
- diphosphate [diphosphate(3−)]: CHEBI:33019; formula HO7P2, charge -3; SMILES O=P([O-])([O-])OP(=O)([O-])O
Reaction SMILES (left to right): O=C([O-])C1=CC=CC2=C1NC1=C(C=CC=C1)N2.CC(C)=CCOP(=O)([O-])OP(=O)([O-])[O-]>>CC(C)=CCC1=CC=CC2=C1NC1=C(C=CC=C1C(=O)[O-])N2.O=P([O-])([O-])OP(=O)([O-])O
Status: approved, chemically balanced.

Enzymes curated in Swiss-Prot (1 proteins, 1 organisms):
- Streptomyces anulatus (Streptomyces chrysomallus): ppzP (C4PWA1; experimental; PMID:19339241)

Literature: PMID:19339241

Enzyme classification: EC 2.5.1.121, 5,10-dihydrophenazine-1-carboxylate 9-dimethylallyltransferase
Cross-references: MetaCyc RXN-15417
Rhea entry RHEA:41580.
